THAP1: pathway-derived functional interactions
Reactome functional interaction network. Organism: Homo sapiens.

- THAP1 is acted on by [expression control] BRCA1, TCF7L2, YY1, ZBTB33.